MNXR200352: reaction in the MetaNetX namespace

Reaction: an adenylated L-amino acid (MNXM1562943) + H2O (WATER) = an L-alpha-amino acid (MNXM381) + AMP (MNXM728294)
Not balanced or not checked.
Compounds:
- an adenylated L-amino acid (MNXM1562943; metacycM:L-Amino-Acid-Adenylates), C12H16N6O8P*, charge 0, SMILES [*][C@H]([NH3+])C(=O)OP(=O)([O-])OC[C@H]1O[C@@H](N2C=NC3=C(N)N=CN=C32)[C@H](O)[C@@H]1O
- H2O (WATER; mnx:WATER), H2O, charge 0, SMILES [H]O[H]
- an L-alpha-amino acid (MNXM381; chebi:59869), C2H4NO2*, charge 0, SMILES [*][C@H]([NH3+])C(=O)[O-]
- AMP (MNXM728294; chebi:456215), C10H12N5O7P, charge -2, SMILES NC1=NC=NC2=C1N=CN2[C@@H]1O[C@H](COP(=O)([O-])[O-])[C@@H](O)[C@H]1O

The same reaction in each source database:
- MetaCyc RXN-23881: an adenylated L-amino acid + H2O => an L-amino acid + AMP + 2 H+
